Compound: Esmolol
KEGG compound C06980

Properties
* Formula: C16H25NO4
* Exact mass: 295.1784
* Mol weight: 295.37

Comment
* Same as: D07916

Cross-references
* CAS: 103598-03-4
* PubChem: 9194
* ChEBI: 4856
* NIKKAJI: J32.840E
